Reaction: 1-(9Z-octadecenoyl)-glycerol [side 1] = 1-(9Z-octadecenoyl)-glycerol [side 2]
Mass and charge balanced. Transport between compartments.
Compounds:
- 1-(9Z-octadecenoyl)-glycerol (MNXM1370565; chebi:75342), C21H40O4, charge 0, SMILES CCCCCCCC/C=C\CCCCCCCC(=O)OCC(O)CO

The same reaction in each source database:
- BiGG: 1-Oleoylglycerol [model boundary] = 1-Oleoylglycerol [extracellular]

Names: Exchange of 1-Oleoylglycerol

Source identifiers: BiGG EX_magole_hs_e
MetaNetX MNXR156911
